a cis-delta15-3-oxo-C34:1-[acp] (cpd28449) in ModelSEED biochemistry

formula C48H88N3O10PR2S, charge 0; SMILES *[NH2+][C@@H](COP(=O)([O-])OCC(C)(C)[C@@H](O)C(=O)NCCC(=O)NCCSC(=O)CC(=O)CCCCCCCCCCC/C=C\CCCCCCCCCCCCCCCCCC)C(*)=O

Synonyms: cis-delta15-3-oxo-gheddoyl-ACPs

MetaCyc cis-delta15-3-oxo-gheddoyl-ACPs

Formed in:
- Malonyl-acyl-carrierprotein- + a cis-delta13-C32:1-[acp] <=> CO2 + Holo-ACP-Synthases + a cis-delta15-3-oxo-C34:1-[acp] (rxn26625, EC 2.3.1.41)
- Malonyl-acyl-carrierprotein- + a cis-delta13-C32:1-[acp] <=> CO2 + ACP + a cis-delta15-3-oxo-C34:1-[acp] (rxn47877)
Consumed in:
- NADPH + H+ + a cis-delta15-3-oxo-C34:1-[acp] <=> NADP + a cis-delta15-3-hydroxyC34:1-[acp] (rxn26632, EC 1.1.1.100)